# C1a-C1x:*-C5x:C5a-C5x; C6a-C5x:O6a+*-*+C1x:C1b+O6a-C1x+O5x
KEGG reaction class RC00881 (atom-type changes at the reaction centre, the different atoms and the matched atoms)

Substrate-product pairs
  Cyclohexane-1,3-dione / 5-Oxohexanoic acid

Reactions
  Cyclohexane-1,3-dione + H2O <=> 5-Oxohexanoic acid (R03211)
